Organism: Homo sapiens
Category: Metabolic

Description
Metabolites of Mequinol are predicted with biotransformer.

Proteins
Cytochrome P450 3A4 (CYP3A4, P08684); Cytochrome P450 1A2 (CYP1A2, P05177)

Compounds and other labels in the diagram
Liver; Mequinol

References
PMID 35536252

Pathway: Mequinol Predicted Metabolism Pathway (PW176436)